Glycogen biosynthesis in Mycobacterium leprae (strain Br4923)

Class: Glycan biosynthesis

Member: Glucose-1-phosphate adenylyltransferase, gene glgC (MLBr01069), UniProt B8ZQY9, EC 2.7.7.27
  alpha-D-glucose 1-phosphate + ATP + H(+) = ADP-alpha-D-glucose + diphosphate [RHEA:12120]
  Function: Involved in the biosynthesis of ADP-glucose, a building block, required in the biosynthesis of maltose-1-phosphate (M1P) and in the elongation reactions to produce linear alpha-1,4-glucans. Catalyzes the reaction between ATP and alpha-D-glucose 1-phosphate (G1P) to produce pyrophosphate and ADP-Glc.
  Evidence for the pathway: by sequence model
